SynGO synapse annotation of Cnrip1
Organism: Mus musculus
Type: Gene Ontology causal activity model
Rationale: Figure 3: CRIP1a (Cannabinoid receptor-interacting protein, CNRIP1) increasingly co-localized with CB1R (CNR1) upon CB1R activation. Figure 4F-H: CRIP1a overexpression elevates cannabinoid-induced G protein activation. "Increased CRIP1a levels in hippocampal neurons might affect CB1R signaling, and therefore also CB1R-mediated G protein activation. To address this, we performed a HU-210-stimulated [35S]GTPγS binding assay using hippocampal homogenates of AAV-empty and AAV-CRIP1a mice previously analyzed by immunoblot. AAV-empty mice reached a maximum HU-210-induced G protein activation of 52.3 ± 2.1 % (Fig. 4h), while G protein stimulation in AAV-CRIP1a mice was significantly elevated to a maximum of 74.0 ± 2.2 % [two-way ANOVA, interaction effect F (9, 130) = 2.65, p = 0.007; genotype effect F (1, 130) = 50.49; p < 0.0001]. These results suggest that CRIP1a increases CB1R activity by enhancing cannabinoid-induced G protein activation." Figure 5: Elevated CRIP1a levels do not affect basal CB1R-mediated short-term plasticity but prolong agonist-induced CB1R signaling. "To identify functional correlates for the enhanced HU-210-induced [35S]GTPγS binding observed in AAV-Crip1a hippocampi, we next analyzed the depression of eEPSCs in AAV-empty and AAV-CRIP1a mice after bath application of HU-210 (1 uM). To evoke responses without causing desensitization over the course of the experiment, we applied a sub-threshold dose of HU-210 (1 uM), which resulted in a lack of significant depression of eEPSCs in AAV-empty controls (Fig. 5c). In contrast, in AAV-CRIP1a mice, a substantial eEPSC depression was observed in the presence of 1 uM HU-210, which was larger than in AAV-empty controls when analyzed after 55 min HU-210 incubation (Fig. 5d; AAV-empty, 18.0 ± 5.9 %; AAV-CRIP1a, 53.3 ± 9.5 %; n = 4 cells, n = 4 mice; p = 0.020). Altogether, these findings provide functional evidence that CRIP1a overexpression does not affect short-term CB1R signaling, but enhanced agonist-induced CB1R signaling.". Experimental description: M&M: "Adult (3-6 months old) male mice were used for all experiments."

Annotated activities:
1. activity of Cnrip1 [PMID 25772509]
   part of: regulation of trans-synaptic signaling by endocannabinoid, modulating synaptic transmission (occurs in hippocampal formation) [PMID 25772509]

Gene products: Cnrip1